# growth differentiation factor 15 (GDF15)
Organism: Homo sapiens

Receptors in cell-cell communication lists:
1. ???: listed by Kirouac 2010